Organism: Oryza sativa

Steps (the source gives no order; links and order are inferred where one step's product is used by another):

Reaction 1: Transcription of MADS1
Inputs: MADS1 gene (LOC4332059)
Outputs: MADS1 mRNA
Takes place in: nucleoplasm
Inhibitors (-): EMF2B (Os09g0306800)
DP1 promotes the expression of OsMADS15, REP1/SDP1, and OsMADS1 (Jin et al., 2011)
EMF2B is a C2H2 zinc finger protein, required to regulate expression of eight MADS-box genes (OsMADS1, OsMADS4, OsMADS6, OsMADS8, OsMADS16, OsMADS55, DL and OPB). In OsEMF2b mutant, expression of E-function genes OsMADS1 and OsMADS6 is significantly reduced, and the phenotypes observed are similar to loss of function of these two E-function genes. These observations suggest that Polycomb Repressive Complex 2 (PRC2) plays a major role in floral meristem determinacy through modulation of the expression of E-function genes.
PMID: 21924254, 25279942
Followed by: step 2

Reaction 2: Translation of MADS1
Inputs: MADS1 mRNA
Outputs: MADS1
Takes place in: nucleoplasm
PMID: 28066457
Followed by: step 3

Reaction 3: Expression of miR172
Outputs: miR172
Takes place in: nucleoplasm
Inhibitors (-): MADS1
Where:
  miR172 = any of miR172a, miR172b, miR172c, miR172d
PMID: 28066457

Reaction 4: Translation of AP2-1
Inputs: AP2-1 mRNA
Outputs: AP2-1
Takes place in: cytosol
Inhibitors (-): miR172:AP2 mRNA
Where:
  miR172:AP2 mRNA = complex of AP2-1 mRNA, miR172

Reaction 5: Expression of MADS15
Inputs: MADS15 gene (LOC4342214)
Outputs: MADS15
Takes place in: nucleoplasm
DP1 promotes the expression of OsMADS15, REP1/SDP1, and OsMADS1 (Jin et al., 2011)
PMID: 21924254

Reaction 6: Expression of REP1
Inputs: REP1 gene (LOC4347031)
Outputs: REP1 (Os09g0410500)
Takes place in: nucleoplasm
Activated by: DP1 (Os06g0136900)
DP1 promotes the expression of OsMADS15, REP1/SDP1, and OsMADS1 (Jin et al., 2011)
PMID: 21924254

Participating genes (13): AP2-1, LOC4332059, LOC4342214, LOC4347031, MADS1, MADS15, Os06g0136900, Os09g0306800, Os09g0410500, miR172a, miR172b, miR172c, miR172d

Name of the pathway: Floral bracts development
Plant Reactome R-OSA-9608931; GO: bract development (GO:0010432)

Part of: Flower development

MADS-box genes are principal members in the ABCDE model of floral organ development. OsMADS1 specifies the determinacy of spikelet meristem and lemma/palea identity in rice. OsMADS1 and miR172s/AP2s form a regulatory network involved in floral organ development, particularly the elongation of the lemma and the palea. Dai et al., 2016 suggested that miR172 family members are the possible regulators downstream of OsMADS1. Genetic study revealed that overexpression of each miR172 gene resulted in elongated lemma/palea and indeterminacy of the floret, which resemble the phenotype of osmads1 mutant. On the contrary, overexpression of each target APETALA2 (AP2) genes resulted in shortened palea/lemma. Expression level and specificity of miR172 was greatly influenced by OsMADS1 in rice.
PMID: 28066457, 25279942